RING1: innate immunity interactions
Curated in InnateDB. Organism: Homo sapiens.

BMI1 physically associates with RING1 (physical association). coimmunoprecipitation, epithelial cell, prostate gland, PMID 24457600
RNF2 (RING1B) physically associates with RING1 (physical association). anti bait coimmunoprecipitation, epithelial cell, prostate gland, PMID 24457600